EC 2.1.1.257: tRNA (pseudouridine(54)-N(1))-methyltransferase

Other names: m(1)Psi methyltransferase
Class: Transferases (EC 2.-.-.-) > Transferring one-carbon groups (EC 2.1.-.-) > Methyltransferases (EC 2.1.1.-)
Reaction catalysed:
- pseudouridine(54) in tRNA + S-adenosyl-L-methionine = N(1)-methylpseudouridine(54) in tRNA + S-adenosyl-L-homocysteine + H(+)
Rhea reactions: pseudouridine(54) in tRNA + S-adenosyl-L-methionine = N(1)-methylpseudouridine(54) in tRNA + S-adenosyl-L-homocysteine + H(+) (RHEA:55292)
Comments:
- While this archaeal enzyme is specific for the 54 position and does not methylate pseudouridine at position 55, the presence of pseudouridine at position 55 is necessary for the efficient methylation of pseudouridine at position 54.

Swiss-Prot proteins (30 in 30 organisms):
- Aeropyrum pernix (strain ATCC 700893 / DSM 11879 / JCM 9820 / NBRC 100138 / K1): trmY (Q9YDX2)
- Archaeoglobus fulgidus (strain ATCC 49558 / DSM 4304 / JCM 9628 / NBRC 100126 / VC-16): trmY (O29206)
- Haloarcula marismortui (strain ATCC 43049 / DSM 3752 / JCM 8966 / VKM B-1809) (Halobacterium marismortui): trmY (Q5UXQ3)
- Halobacterium salinarum (strain ATCC 29341 / DSM 671 / R1): trmY (B0R6T1)
- Halobacterium salinarum (strain ATCC 700922 / JCM 11081 / NRC-1) (Halobacterium halobium): trmY (Q9HNR6)
- Haloferax volcanii (strain ATCC 29605 / DSM 3757 / JCM 8879 / NBRC 14742 / NCIMB 2012 / VKM B-1768 / DS2) (Halobacterium volcanii): trmY (D4GTL8)
- Halorubrum lacusprofundi (strain ATCC 49239 / DSM 5036 / JCM 8891 / ACAM 34): trmY (B9LP86)
- Methanocaldococcus jannaschii (strain ATCC 43067 / DSM 2661 / JAL-1 / JCM 10045 / NBRC 100440) (Methanococcus jannaschii): trmY (Q59034)
- Methanocella arvoryzae (strain DSM 22066 / NBRC 105507 / MRE50): trmY (Q0W2G0)
- Methanococcoides burtonii (strain DSM 6242 / NBRC 107633 / OCM 468 / ACE-M): trmY (Q12XH2)
- Methanococcus aeolicus (strain ATCC BAA-1280 / DSM 17508 / OCM 812 / Nankai-3): trmY (A6UUT1)
- Methanococcus maripaludis (strain C5 / ATCC BAA-1333): trmY (A4FXV7)
- Methanococcus maripaludis (strain C6 / ATCC BAA-1332): trmY (A9AB20)
- Methanococcus maripaludis (strain C7 / ATCC BAA-1331): trmY (A6VFL5)
- Methanococcus maripaludis (strain DSM 14266 / JCM 13030 / NBRC 101832 / S2 / LL): trmY (Q6LYR4)
- Methanococcus vannielii (strain ATCC 35089 / DSM 1224 / JCM 13029 / OCM 148 / SB): trmY (A6UNQ5)
- Methanocorpusculum labreanum (strain ATCC 43576 / DSM 4855 / Z): trmY (A2STS4)
- Methanopyrus kandleri (strain AV19 / DSM 6324 / JCM 9639 / NBRC 100938): trmY (Q8TWL5)
- Methanosarcina acetivorans (strain ATCC 35395 / DSM 2834 / JCM 12185 / C2A): trmY (Q8TQU1)
- Methanosarcina mazei (strain ATCC BAA-159 / DSM 3647 / Goe1 / Go1 / JCM 11833 / OCM 88) (Methanosarcina frisia): trmY (Q8PU23)
- Methanospirillum hungatei JF-1 (strain ATCC 27890 / DSM 864 / NBRC 100397 / JF-1): trmY (Q2FS92)
- Methanothrix thermoacetophila (strain DSM 6194 / JCM 14653 / NBRC 101360 / PT) (Methanosaeta thermophila): trmY (A0B6S6)
- Natronomonas pharaonis (strain ATCC 35678 / DSM 2160 / CIP 103997 / JCM 8858 / NBRC 14720 / NCIMB 2260 / Gabara) (Halobacterium pharaonis): trmY (Q3IRJ0)
- Pyrobaculum aerophilum (strain ATCC 51768 / DSM 7523 / JCM 9630 / CIP 104966 / NBRC 100827 / IM2): trmY (Q8ZVQ3)
- Pyrococcus abyssi (strain GE5 / Orsay): trmY (Q9V0N8)
- Pyrococcus furiosus (strain ATCC 43587 / DSM 3638 / JCM 8422 / Vc1): trmY (Q8U126)
- Pyrococcus horikoshii (strain ATCC 700860 / DSM 12428 / JCM 9974 / NBRC 100139 / OT-3): trmY (O50109)
- Thermococcus gammatolerans (strain DSM 15229 / JCM 11827 / EJ3): trmY (C5A7F5)
- Thermococcus kodakarensis (strain ATCC BAA-918 / JCM 12380 / KOD1) (Pyrococcus kodakaraensis (strain KOD1)): trmY (Q5JF45)
- Thermococcus onnurineus (strain NA1): trmY (B6YVU7)
